Methoxychlor
Micropterus salmoides, Comparative Toxicogenomics Database, MeSH D008731

Methoxychlor results in increased expression of mRNA:
- ADO, AR, DHCR7, DPH7, ESR2B, FCHO2, FDX2, HSD17B8, IGF1, LDLRAP1A, NR3C1, PLPBP, PRPS1A, SOAT1, SPIT2, SULT1ST3, TSPAN13A, XPNPEP1 (PMID 21276474)
- ESR1, ESR2 (PMID 18279978)

Methoxychlor results in decreased expression of mRNA:
- DDX52, ELOVL1B, FOS, GRHPR, HSD3B, NR1H3, NUP58, PELP1, RAD51, STARD3, TNFRSF9, TRIP12, UBE2I, ZNF143, ZP3 (PMID 21276474)
- STAR (PMID 18279978)

Methoxychlor affects the expression of mRNA:
- APOA-IV4, ARFGEF2, C1R, RENBP, SLPI (PMID 27391359)

Interactions in context:
- Methoxychlor binds to and results in increased activity of ESR1 protein (PMID 17949972)
- Methoxychlor promotes the reaction [Estradiol results in increased activity of ESR1 protein] (PMID 17949972)
- Methoxychlor binds to and results in increased activity of ESR2A protein (PMID 17949972)
- Methoxychlor promotes the reaction [Estradiol results in increased activity of ESR2A protein] (PMID 17949972)
- Methoxychlor binds to and results in increased activity of ESR2B protein (PMID 17949972)
- Methoxychlor promotes the reaction [Estradiol results in increased activity of ESR2B protein] (PMID 17949972)
